# D-2-hydroxyacid dehydrogenase (quinone)
EC 1.1.5.10
Class: Oxidoreductases > Acting on the CH-OH group of donors > With a quinone or similar compound as acceptor
Systematic name: (R)-2-hydroxyacid:quinone oxidoreductase
Also called: (R)-2-hydroxy acid dehydrogenase; (R)-2-hydroxy-acid:(acceptor) 2-oxidoreductase; D-lactate dehydrogenase (ambiguous)

[Reaction]
(R)-2-hydroxyacid + a quinone = 2-oxoacid + a quinol

[Reactions in KEGG]
(R)-2-Hydroxyacid + Quinone <=> 2-Oxo acid + Hydroquinone (R10625)

[Substrates]
(R)-2-hydroxyacid; quinone

[Products]
2-oxo acid; quinol

[Comment]
The enzyme from mammalian kidney contains one mole of FAD per mole of enzyme.(R)-lactate, (R)-malate and meso-tartrate are good substrates. Ubiquinone-1 and the dye 2,6-dichloroindophenol can act as acceptors; NAD+ and NADP+ are not acceptors.

[History]
EC 1.1.5.10 created 2014

[References]
TUBBS PK and GREVILLE GD. Dehydrogenation of D-lactate by a soluble enzyme from kidney mitochondria. Biochim Biophys Acta 34:290-1 (1959) PMID:13839714
TUBBS PK and GREVILLE GD. The oxidation of D-alpha-hydroxy acids in animal tissues. Biochem J 81:104-14 (1961) PMID:13922962
Cammack R. Assay, purification and properties of mammalian D-2-hydroxy acid dehydrogenase. Biochem J 115:55-64 (1969) PMID:5359443
Cammack R. D-2-hydroxy acid dehydrogenase from animal tissue. Methods Enzymol 41:323-9 (1975) PMID:236454
